Left side:
- a quinone [1,4-benzoquinones]: CHEBI:132124; formula C6O2R4, charge 0; SMILES [1*]C1=C([2*])C(=O)C([3*])=C([4*])C1=O
- NADH [NADH(2−)]: CHEBI:57945; formula C21H27N7O14P2, charge -2; SMILES NC(=O)C1=CN([C@@H]2O[C@H](COP(=O)([O-])OP(=O)([O-])OC[C@H]3O[C@@H](n4cnc5c(N)ncnc54)[C@H](O)[C@@H]3O)[C@@H](O)[C@H]2O)C=CC1
- 5 x H(+) [hydron] (inside): CHEBI:15378; formula H, charge 1; SMILES [H+]
Right side:
- a quinol [hydroquinones]: CHEBI:24646; formula C6H2O2R4, charge 0; SMILES [1*]c1c([2*])c(O)c([3*])c([4*])c1O
- NAD(+) [NAD(1−)]: CHEBI:57540; formula C21H26N7O14P2, charge -1; SMILES NC(=O)c1ccc[n+]([C@@H]2O[C@H](COP(=O)([O-])OP(=O)([O-])OC[C@H]3O[C@@H](n4cnc5c(N)ncnc54)[C@H](O)[C@@H]3O)[C@@H](O)[C@H]2O)c1
- 4 x H(+) [hydron] (outside): CHEBI:15378; formula H, charge 1; SMILES [H+]
Reaction SMILES (left to right): [1*]C1=C([2*])C(=O)C([3*])=C([4*])C1=O.NC(=O)C1=CN([C@@H]2O[C@H](COP(=O)([O-])OP(=O)([O-])OC[C@H]3O[C@@H](N4C=NC5=C4N=CN=C5N)[C@H](O)[C@@H]3O)[C@@H](O)[C@H]2O)C=CC1.[H+].[H+].[H+].[H+].[H+]>>[1*]C1=C(O)C([4*])=C([3*])C(O)=C1[2*].NC(=O)C1=CC=C[N+]([C@@H]2O[C@H](COP(=O)([O-])OP(=O)([O-])OC[C@H]3O[C@@H](N4C=NC5=C4N=CN=C5N)[C@H](O)[C@@H]3O)[C@@H](O)[C@H]2O)=C1.[H+].[H+].[H+].[H+]
Status: approved, transport across a membrane, chemically balanced.

- Brucella anthropi (strain ATCC 49188 / DSM 6882 / CCUG 24695 / JCM 21032 / LMG 3331 / NBRC 15819 / NCTC 12168 / Alc 37) (Ochrobactrum anthropi): nuoK, NADH-quinone oxidoreductase subunit K (A6X1M3; by sequence model); nuoI, NADH-quinone oxidoreductase subunit I (A6X1M5; by sequence model); nuoH, NADH-quinone oxidoreductase subunit H (A6X1M6; by sequence model); nuoD, NADH-quinone oxidoreductase subunit D (A6X1N0; by sequence model); nuoC, NADH-quinone oxidoreductase subunit C (A6X1N2; by sequence model); nuoB, NADH-quinone oxidoreductase subunit B (A6X1N3; by sequence model)
- Brucella canis (strain ATCC 23365 / NCTC 10854 / RM-666): nuoB, NADH-quinone oxidoreductase subunit B (A9MAI0; by sequence model); nuoC, NADH-quinone oxidoreductase subunit C (A9MAI1; by sequence model); nuoD, NADH-quinone oxidoreductase subunit D (A9MAI2; by sequence model); nuoH, NADH-quinone oxidoreductase subunit H (A9MAI6; by sequence model); nuoI, NADH-quinone oxidoreductase subunit I (A9MAI7; by sequence model); nuoK, NADH-quinone oxidoreductase subunit K (A9MAI9; by sequence model)
- Brucella melitensis biotype 1 (strain ATCC 23456 / CCUG 17765 / NCTC 10094 / 16M): nuoB, NADH-quinone oxidoreductase subunit B (Q8YGK1; by sequence model); nuoC, NADH-quinone oxidoreductase subunit C (Q8YGK2; by sequence model); nuoD, NADH-quinone oxidoreductase subunit D (Q8YGK3; by sequence model); nuoH, NADH-quinone oxidoreductase subunit H (Q8YGK7; by sequence model); nuoI, NADH-quinone oxidoreductase subunit I (Q8YGK8; by sequence model); nuoK, NADH-quinone oxidoreductase subunit K (Q8YGL0; by sequence model)
- Brucella melitensis biotype 2 (strain ATCC 23457): nuoB, NADH-quinone oxidoreductase subunit B (C0RIE0; by sequence model); nuoC, NADH-quinone oxidoreductase subunit C (C0RIE1; by sequence model); nuoH, NADH-quinone oxidoreductase subunit H (C0RIE6; by sequence model); nuoI, NADH-quinone oxidoreductase subunit I (C0RIE7; by sequence model); nuoK, NADH-quinone oxidoreductase subunit K (C0RIE9; by sequence model)
- Brucella ovis (strain ATCC 25840 / 63/290 / NCTC 10512): nuoB, NADH-quinone oxidoreductase subunit B (A5VPY4; by sequence model); nuoC, NADH-quinone oxidoreductase subunit C (A5VPY5; by sequence model); nuoD, NADH-quinone oxidoreductase subunit D (A5VPY6; by sequence model); nuoH, NADH-quinone oxidoreductase subunit H (A5VPZ0; by sequence model); nuoI, NADH-quinone oxidoreductase subunit I (A5VPZ1; by sequence model); nuoK, NADH-quinone oxidoreductase subunit K (A5VPZ3; by sequence model)
- Brucella suis (strain ATCC 23445 / NCTC 10510): nuoB, NADH-quinone oxidoreductase subunit B (B0CLD0; by sequence model); nuoC, NADH-quinone oxidoreductase subunit C (B0CLD1; by sequence model); nuoD, NADH-quinone oxidoreductase subunit D (B0CLD2; by sequence model); nuoH, NADH-quinone oxidoreductase subunit H (B0CLD6; by sequence model); nuoI, NADH-quinone oxidoreductase subunit I (B0CLD7; by sequence model); nuoK, NADH-quinone oxidoreductase subunit K (B0CLD9; by sequence model)
- Brucella suis biovar 1 (strain 1330): nuoK, NADH-quinone oxidoreductase subunit K (Q8G1A7; by sequence model); nuoI, NADH-quinone oxidoreductase subunit I (Q8G1A9; by sequence model); nuoH, NADH-quinone oxidoreductase subunit H (Q8G1B0; by sequence model); nuoD, NADH-quinone oxidoreductase subunit D (Q8G1B4; by sequence model); nuoC, NADH-quinone oxidoreductase subunit C (Q8G1B5; by sequence model); nuoB, NADH-quinone oxidoreductase subunit B (Q8G1B6; by sequence model)
- Buchnera aphidicola subsp. Acyrthosiphon pisum (strain 5A): nuoB, NADH-quinone oxidoreductase subunit B (B8D8V6; by sequence model); nuoC, NADH-quinone oxidoreductase subunit C/D (B8D8V7; by sequence model); nuoH, NADH-quinone oxidoreductase subunit H (B8D8W1; by sequence model); nuoK, NADH-quinone oxidoreductase subunit K (B8D8W4; by sequence model)
- Buchnera aphidicola subsp. Acyrthosiphon pisum (strain APS) (Acyrthosiphon pisum symbiotic bacterium): nuoA, NADH-quinone oxidoreductase subunit A (P57252; by sequence model); nuoB, NADH-quinone oxidoreductase subunit B (P57253; by sequence model); nuoC, NADH-quinone oxidoreductase subunit C/D (P57254; by sequence model); nuoE, NADH-quinone oxidoreductase subunit E (P57255); nuoF, NADH-quinone oxidoreductase subunit F (P57256); nuoG, NADH-quinone oxidoreductase subunit G (P57257); nuoH, NADH-quinone oxidoreductase subunit H (P57258; by sequence model); nuoI, NADH-quinone oxidoreductase subunit I (P57259; by sequence model); nuoJ, NADH-quinone oxidoreductase subunit J (P57260); nuoK, NADH-quinone oxidoreductase subunit K (P57261; by sequence model); nuoL, NADH-quinone oxidoreductase subunit L (P57262); nuoM, NADH-quinone oxidoreductase subunit M (P57263); nuoN, NADH-quinone oxidoreductase subunit N (P57264; by sequence model)
- Buchnera aphidicola subsp. Acyrthosiphon pisum (strain Tuc7): nuoB, NADH-quinone oxidoreductase subunit B (B8D760; by sequence model); nuoC, NADH-quinone oxidoreductase subunit C/D (B8D761; by sequence model); nuoH, NADH-quinone oxidoreductase subunit H (B8D765; by sequence model); nuoK, NADH-quinone oxidoreductase subunit K (B8D768; by sequence model)
- Buchnera aphidicola subsp. Baizongia pistaciae (strain Bp): nuoN, NADH-quinone oxidoreductase subunit N (Q89AT4; by sequence model); nuoM, NADH-quinone oxidoreductase subunit M (Q89AT5); nuoL, NADH-quinone oxidoreductase subunit L (Q89AT6); nuoK, NADH-quinone oxidoreductase subunit K (Q89AT7; by sequence model); nuoJ, NADH-quinone oxidoreductase subunit J (Q89AT8); nuoI, NADH-quinone oxidoreductase subunit I (Q89AT9; by sequence model); nuoH, NADH-quinone oxidoreductase subunit H (Q89AU0; by sequence model); nuoG, NADH-quinone oxidoreductase subunit G (Q89AU1); nuoF, NADH-quinone oxidoreductase subunit F (Q89AU2); nuoE, NADH-quinone oxidoreductase subunit E (Q89AU3); nuoC, NADH-quinone oxidoreductase subunit C/D (Q89AU4; by sequence model); nuoB, NADH-quinone oxidoreductase subunit B (Q89AU5; by sequence model); nuoA, NADH-quinone oxidoreductase subunit A (Q89AU6; by sequence model)
- Buchnera aphidicola subsp. Cinara cedri (strain Cc): nuoN, NADH-quinone oxidoreductase subunit N (Q057W3; by sequence model); nuoK, NADH-quinone oxidoreductase subunit K (Q057W6; by sequence model); nuoI, NADH-quinone oxidoreductase subunit I (Q057W8; by sequence model); nuoC, NADH-quinone oxidoreductase subunit C/D (Q057X3; by sequence model); nuoB, NADH-quinone oxidoreductase subunit B (Q057X4; by sequence model)
- Buchnera aphidicola subsp. Schizaphis graminum (strain Sg): nuoN, NADH-quinone oxidoreductase subunit N (Q8K9X5; by sequence model); nuoM, NADH-quinone oxidoreductase subunit M (Q8K9X6); nuoL, NADH-quinone oxidoreductase subunit L (Q8K9X7); nuoK, NADH-quinone oxidoreductase subunit K (Q8K9X8; by sequence model); nuoJ, NADH-quinone oxidoreductase subunit J (Q8K9X9); nuoI, NADH-quinone oxidoreductase subunit I (Q8K9Y0; by sequence model); nuoH, NADH-quinone oxidoreductase subunit H (Q8K9Y1; by sequence model); nuoG, NADH-quinone oxidoreductase subunit G (Q8K9Y2); nuoF, NADH-quinone oxidoreductase subunit F (Q8K9Y3); nuoE, NADH-quinone oxidoreductase subunit E (Q8K9Y4); nuoC, NADH-quinone oxidoreductase subunit C/D (Q8K9Y5; by sequence model); nuoB, NADH-quinone oxidoreductase subunit B (Q8K9Y6; by sequence model); nuoA, NADH-quinone oxidoreductase subunit A (Q8K9Y7; by sequence model)
- Burkholderia ambifaria (strain ATCC BAA-244 / DSM 16087 / CCUG 44356 / LMG 19182 / AMMD) (Burkholderia cepacia (strain AMMD)): nuoA, NADH-quinone oxidoreductase subunit A (Q0BDD0; by sequence model); nuoB, NADH-quinone oxidoreductase subunit B (Q0BDD1; by sequence model); nuoC, NADH-quinone oxidoreductase subunit C (Q0BDD2; by sequence model); nuoD, NADH-quinone oxidoreductase subunit D (Q0BDD3; by sequence model); nuoH, NADH-quinone oxidoreductase subunit H (Q0BDD7; by sequence model); nuoI, NADH-quinone oxidoreductase subunit I (Q0BDD8; by sequence model); nuoK, NADH-quinone oxidoreductase subunit K (Q0BDE0; by sequence model)
- Burkholderia ambifaria (strain MC40-6): nuoK, NADH-quinone oxidoreductase subunit K (B1YTP7; by sequence model); nuoI, NADH-quinone oxidoreductase subunit I (B1YTP9; by sequence model); nuoH, NADH-quinone oxidoreductase subunit H (B1YTQ0; by sequence model); nuoD, NADH-quinone oxidoreductase subunit D (B1YTQ4; by sequence model); nuoC, NADH-quinone oxidoreductase subunit C (B1YTQ5; by sequence model); nuoB, NADH-quinone oxidoreductase subunit B (B1YTQ6; by sequence model); nuoA, NADH-quinone oxidoreductase subunit A (B1YTQ7; by sequence model)
- Burkholderia cenocepacia (strain ATCC BAA-245 / DSM 16553 / LMG 16656 / NCTC 13227 / J2315 / CF5610) (Burkholderia cepacia (strain J2315)): nuoK, NADH-quinone oxidoreductase subunit K (B4E5L2; by sequence model); nuoI, NADH-quinone oxidoreductase subunit I (B4E5L4; by sequence model); nuoH, NADH-quinone oxidoreductase subunit H (B4E5L5; by sequence model); nuoD, NADH-quinone oxidoreductase subunit D (B4E5L9; by sequence model); nuoC, NADH-quinone oxidoreductase subunit C (B4E5M0; by sequence model); nuoB, NADH-quinone oxidoreductase subunit B (B4E5M1; by sequence model); nuoA, NADH-quinone oxidoreductase subunit A (B4E5M2; by sequence model)
- Burkholderia cenocepacia (strain HI2424): nuoK, NADH-quinone oxidoreductase subunit K (A0K913; by sequence model); nuoI, NADH-quinone oxidoreductase subunit I (A0K915; by sequence model); nuoH, NADH-quinone oxidoreductase subunit H (A0K916; by sequence model); nuoD, NADH-quinone oxidoreductase subunit D (A0K920; by sequence model); nuoC, NADH-quinone oxidoreductase subunit C (A0K921; by sequence model); nuoB, NADH-quinone oxidoreductase subunit B (A0K922; by sequence model); nuoA, NADH-quinone oxidoreductase subunit A (A0K923; by sequence model)
- Burkholderia lata (strain ATCC 17760 / DSM 23089 / LMG 22485 / NCIMB 9086 / R18194 / 383): nuoA, NADH-quinone oxidoreductase subunit A (Q39EE5; by sequence model); nuoB, NADH-quinone oxidoreductase subunit B (Q39EE6; by sequence model); nuoC, NADH-quinone oxidoreductase subunit C (Q39EE7; by sequence model); nuoD, NADH-quinone oxidoreductase subunit D (Q39EE8; by sequence model); nuoH, NADH-quinone oxidoreductase subunit H (Q39EF2; by sequence model); nuoI, NADH-quinone oxidoreductase subunit I (Q39EF3; by sequence model); nuoK, NADH-quinone oxidoreductase subunit K (Q39EF5; by sequence model)
- Burkholderia mallei (strain ATCC 23344): nuoB2, NADH-quinone oxidoreductase subunit B 2 (Q62DE1; by sequence model); nuoA, NADH-quinone oxidoreductase subunit A (Q62IN5; by sequence model); nuoB1, NADH-quinone oxidoreductase subunit B 1 (Q62IN6; by sequence model); nuoC, NADH-quinone oxidoreductase subunit C (Q62IN7; by sequence model); nuoD, NADH-quinone oxidoreductase subunit D (Q62IN8; by sequence model); nuoH, NADH-quinone oxidoreductase subunit H (Q62IP2; by sequence model); nuoI, NADH-quinone oxidoreductase subunit I (Q62IP3; by sequence model); nuoK, NADH-quinone oxidoreductase subunit K (Q62IP5; by sequence model)
- Burkholderia mallei (strain NCTC 10229): nuoB2, NADH-quinone oxidoreductase subunit B 2 (A2RYJ4; by sequence model); nuoK, NADH-quinone oxidoreductase subunit K (A2S449; by sequence model); nuoI, NADH-quinone oxidoreductase subunit I (A2S451; by sequence model); nuoD, NADH-quinone oxidoreductase subunit D (A2S456; by sequence model); nuoC, NADH-quinone oxidoreductase subunit C (A2S457; by sequence model); nuoB1, NADH-quinone oxidoreductase subunit B 1 (A2S458; by sequence model); nuoA, NADH-quinone oxidoreductase subunit A (A2S459; by sequence model)
- Burkholderia mallei (strain NCTC 10247): nuoB2, NADH-quinone oxidoreductase subunit B 2 (A3MFR5; by sequence model); nuoA, NADH-quinone oxidoreductase subunit A (A3MIA1; by sequence model); nuoB1, NADH-quinone oxidoreductase subunit B 1 (A3MIA2; by sequence model); nuoC, NADH-quinone oxidoreductase subunit C (A3MIA3; by sequence model); nuoD, NADH-quinone oxidoreductase subunit D (A3MIA4; by sequence model); nuoI, NADH-quinone oxidoreductase subunit I (A3MIA9; by sequence model); nuoK, NADH-quinone oxidoreductase subunit K (A3MIB1; by sequence model)
- Burkholderia mallei (strain SAVP1): nuoB2, NADH-quinone oxidoreductase subunit B 2 (A1UWB1; by sequence model); nuoA, NADH-quinone oxidoreductase subunit A (A1V2L6; by sequence model); nuoB1, NADH-quinone oxidoreductase subunit B 1 (A1V2L7; by sequence model); nuoC, NADH-quinone oxidoreductase subunit C (A1V2L8; by sequence model); nuoD, NADH-quinone oxidoreductase subunit D (A1V2L9; by sequence model); nuoI, NADH-quinone oxidoreductase subunit I (A1V2M4; by sequence model); nuoK, NADH-quinone oxidoreductase subunit K (A1V2M6; by sequence model)
- Burkholderia multivorans (strain ATCC 17616 / 249): nuoB, NADH-quinone oxidoreductase subunit B (A9AFY8; by sequence model); nuoC, NADH-quinone oxidoreductase subunit C (A9AFY9; by sequence model); nuoD, NADH-quinone oxidoreductase subunit D (A9AFZ0; by sequence model); nuoH, NADH-quinone oxidoreductase subunit H (A9AFZ4; by sequence model); nuoI, NADH-quinone oxidoreductase subunit I (A9AFZ5; by sequence model); nuoK, NADH-quinone oxidoreductase subunit K (A9AFZ7; by sequence model); nuoA, NADH-quinone oxidoreductase subunit A (A9AJP4; by sequence model)
- Burkholderia orbicola (strain AU 1054): nuoA, NADH-quinone oxidoreductase subunit A (Q1BV13; by sequence model); nuoB, NADH-quinone oxidoreductase subunit B (Q1BV14; by sequence model); nuoC, NADH-quinone oxidoreductase subunit C (Q1BV15; by sequence model); nuoD, NADH-quinone oxidoreductase subunit D (Q1BV16; by sequence model); nuoH, NADH-quinone oxidoreductase subunit H (Q1BV20; by sequence model); nuoI, NADH-quinone oxidoreductase subunit I (Q1BV21; by sequence model); nuoK, NADH-quinone oxidoreductase subunit K (Q1BV23; by sequence model)
- Burkholderia orbicola (strain MC0-3): nuoK, NADH-quinone oxidoreductase subunit K (B1JVN1; by sequence model); nuoI, NADH-quinone oxidoreductase subunit I (B1JVN3; by sequence model); nuoH, NADH-quinone oxidoreductase subunit H (B1JVN4; by sequence model); nuoD, NADH-quinone oxidoreductase subunit D (B1JVN8; by sequence model); nuoC, NADH-quinone oxidoreductase subunit C (B1JVN9; by sequence model); nuoB, NADH-quinone oxidoreductase subunit B (B1JVP0; by sequence model); nuoA, NADH-quinone oxidoreductase subunit A (B1JVP1; by sequence model)
- Burkholderia pseudomallei (strain 1106a): nuoA, NADH-quinone oxidoreductase subunit A (A3NTA6; by sequence model); nuoB1, NADH-quinone oxidoreductase subunit B 1 (A3NTA7; by sequence model); nuoC, NADH-quinone oxidoreductase subunit C (A3NTA8; by sequence model); nuoD, NADH-quinone oxidoreductase subunit D (A3NTA9; by sequence model); nuoH, NADH-quinone oxidoreductase subunit H (A3NTB3; by sequence model); nuoI, NADH-quinone oxidoreductase subunit I (A3NTB4; by sequence model); nuoK, NADH-quinone oxidoreductase subunit K (A3NTB6; by sequence model); nuoB2, NADH-quinone oxidoreductase subunit B 2 (A3NZQ8; by sequence model)
- Burkholderia pseudomallei (strain 1710b): nuoB2, Putative NADH-quinone oxidoreductase subunit B 2 (Q3JNA0; by sequence model); nuoK, NADH-quinone oxidoreductase subunit K (Q3JU99; by sequence model); nuoI, NADH-quinone oxidoreductase subunit I (Q3JUA1; by sequence model); nuoH, NADH-quinone oxidoreductase subunit H (Q3JUA2; by sequence model); nuoD, NADH-quinone oxidoreductase subunit D (Q3JUA6; by sequence model); nuoC, NADH-quinone oxidoreductase subunit C (Q3JUA7; by sequence model); nuoB1, NADH-quinone oxidoreductase subunit B 1 (Q3JUA8; by sequence model); nuoA, NADH-quinone oxidoreductase subunit A (Q3JUA9; by sequence model)
- Burkholderia pseudomallei (strain 668): nuoA, NADH-quinone oxidoreductase subunit A (A3N7L7; by sequence model); nuoB1, NADH-quinone oxidoreductase subunit B 1 (A3N7L8; by sequence model); nuoC, NADH-quinone oxidoreductase subunit C (A3N7L9; by sequence model); nuoD, NADH-quinone oxidoreductase subunit D (A3N7M0; by sequence model); nuoH, NADH-quinone oxidoreductase subunit H (A3N7M4; by sequence model); nuoI, NADH-quinone oxidoreductase subunit I (A3N7M5; by sequence model); nuoK, NADH-quinone oxidoreductase subunit K (A3N7M7; by sequence model); nuoB2, NADH-quinone oxidoreductase subunit B 2 (A3NE04; by sequence model)
- Burkholderia pseudomallei (strain K96243): nuoB2, NADH-quinone oxidoreductase subunit B 2 (Q63QG0; by sequence model); nuoK, NADH-quinone oxidoreductase subunit K (Q63VM3; by sequence model); nuoI, NADH-quinone oxidoreductase subunit I (Q63VM5; by sequence model); nuoH, NADH-quinone oxidoreductase subunit H (Q63VM6; by sequence model); nuoD, NADH-quinone oxidoreductase subunit D (Q63VN0; by sequence model); nuoC, NADH-quinone oxidoreductase subunit C (Q63VN1; by sequence model); nuoB1, NADH-quinone oxidoreductase subunit B 1 (Q63VN2; by sequence model); nuoA, NADH-quinone oxidoreductase subunit A (Q63VN3; by sequence model)
- Burkholderia thailandensis (strain ATCC 700388 / DSM 13276 / CCUG 48851 / CIP 106301 / E264): nuoK, NADH-quinone oxidoreductase subunit K (Q2SZM5; by sequence model); nuoI, NADH-quinone oxidoreductase subunit I (Q2SZM7; by sequence model); nuoH, NADH-quinone oxidoreductase subunit H (Q2SZM8; by sequence model); nuoD, NADH-quinone oxidoreductase subunit D (Q2SZN2; by sequence model); nuoC, NADH-quinone oxidoreductase subunit C (Q2SZN3; by sequence model); nuoB, NADH-quinone oxidoreductase subunit B (Q2SZN4; by sequence model); nuoA, NADH-quinone oxidoreductase subunit A (Q2SZN5; by sequence model)
- Burkholderia vietnamiensis (strain G4 / LMG 22486) (Burkholderia cepacia (strain R1808)): nuoK, NADH-quinone oxidoreductase subunit K (A4JGC0; by sequence model); nuoI, NADH-quinone oxidoreductase subunit I (A4JGC2; by sequence model); nuoH, NADH-quinone oxidoreductase subunit H (A4JGC3; by sequence model); nuoD, NADH-quinone oxidoreductase subunit D (A4JGC7; by sequence model); nuoC, NADH-quinone oxidoreductase subunit C (A4JGC8; by sequence model); nuoB, NADH-quinone oxidoreductase subunit B (A4JGC9; by sequence model); nuoA, NADH-quinone oxidoreductase subunit A (A4JGD0; by sequence model)
- Campylobacter concisus (strain 13826): nuoB, NADH-quinone oxidoreductase subunit B (A7ZBE5; by sequence model); nuoH, NADH-quinone oxidoreductase subunit H (A7ZBE9; by sequence model); nuoN, NADH-quinone oxidoreductase subunit N (A7ZBF3; by sequence model); nuoD, NADH-quinone oxidoreductase subunit D (A8Z6E5; by sequence model); nuoK, NADH-quinone oxidoreductase subunit K (A8Z6E7; by sequence model)
- Campylobacter curvus (strain 525.92): nuoK, NADH-quinone oxidoreductase subunit K (A7GW60; by sequence model); nuoH, NADH-quinone oxidoreductase subunit H (A7GW63; by sequence model); nuoD, NADH-quinone oxidoreductase subunit D (A7GW67; by sequence model); nuoB, NADH-quinone oxidoreductase subunit B (A7GW69; by sequence model)
- Campylobacter fetus subsp. fetus (strain 82-40): nuoB, NADH-quinone oxidoreductase subunit B (A0RMD0; by sequence model); nuoC, NADH-quinone oxidoreductase subunit C/D (A0RMD1; by sequence model); nuoI, NADH-quinone oxidoreductase subunit I (A0RMD6; by sequence model); nuoK, NADH-quinone oxidoreductase subunit K (A0RMD8; by sequence model); nuoN, NADH-quinone oxidoreductase subunit N (A0RME1; by sequence model)
- Campylobacter hominis (strain ATCC BAA-381 / DSM 21671 / CCUG 45161 / LMG 19568 / NCTC 13146 / CH001A): nuoB, NADH-quinone oxidoreductase subunit B (A7HZU9; by sequence model); nuoD, NADH-quinone oxidoreductase subunit D (A7HZV1; by sequence model); nuoH, NADH-quinone oxidoreductase subunit H (A7HZV5; by sequence model); nuoI, NADH-quinone oxidoreductase subunit I (A7HZV6; by sequence model); nuoK, NADH-quinone oxidoreductase subunit K (A7HZV8; by sequence model); nuoN, NADH-quinone oxidoreductase subunit N (A7HZW1; by sequence model)
- Campylobacter jejuni (strain RM1221): nuoB, NADH-quinone oxidoreductase subunit B (Q5HSL3; by sequence model); nuoD, NADH-quinone oxidoreductase subunit D (Q5HSL5; by sequence model); nuoH, NADH-quinone oxidoreductase subunit H (Q5HSL9; by sequence model); nuoI, NADH-quinone oxidoreductase subunit I (Q5HSM0; by sequence model); nuoN, NADH-quinone oxidoreductase subunit N (Q5HSM5; by sequence model)
- Campylobacter jejuni subsp. doylei (strain ATCC BAA-1458 / RM4099 / 269.97): nuoI, NADH-quinone oxidoreductase subunit I (A7H5S3; by sequence model); nuoH, NADH-quinone oxidoreductase subunit H (A7H5S4; by sequence model); nuoD, NADH-quinone oxidoreductase subunit D (A7H5S8; by sequence model); nuoB, NADH-quinone oxidoreductase subunit B (A7H5T0; by sequence model)
- Campylobacter jejuni subsp. jejuni serotype O:2 (strain ATCC 700819 / NCTC 11168): nuoB, NADH-quinone oxidoreductase subunit B (Q0P850; by sequence model); nuoI, NADH-quinone oxidoreductase subunit I (Q0P857; by sequence model); nuoD, NADH-quinone oxidoreductase subunit D (Q9PM99; by sequence model); nuoH, NADH-quinone oxidoreductase subunit H (Q9PMA3; by sequence model); nuoL, NADH-quinone oxidoreductase subunit L (Q9PMA7)
- Campylobacter jejuni subsp. jejuni serotype O:23/36 (strain 81-176): nuoI, NADH-quinone oxidoreductase subunit I (A1W1H0; by sequence model); nuoH, NADH-quinone oxidoreductase subunit H (A1W1H1; by sequence model); nuoD, NADH-quinone oxidoreductase subunit D (A1W1H5; by sequence model); nuoB, NADH-quinone oxidoreductase subunit B (A1W1H7; by sequence model)
- Campylobacter jejuni subsp. jejuni serotype O:6 (strain 81116 / NCTC 11828): nuoI, NADH-quinone oxidoreductase subunit I (A8FNM9; by sequence model); nuoH, NADH-quinone oxidoreductase subunit H (A8FNN0; by sequence model); nuoD, NADH-quinone oxidoreductase subunit D (A8FNN4; by sequence model); nuoB, NADH-quinone oxidoreductase subunit B (A8FNN6; by sequence model)
- Campylobacter lari (strain RM2100 / D67 / ATCC BAA-1060): nuoN, NADH-quinone oxidoreductase subunit N (B9KDV9; by sequence model)
- Carboxydothermus hydrogenoformans (strain ATCC BAA-161 / DSM 6008 / Z-2901): nuoA, NADH-quinone oxidoreductase subunit A (Q3AC77; by sequence model); nuoB, NADH-quinone oxidoreductase subunit B (Q3AC78; by sequence model); nuoD, NADH-quinone oxidoreductase subunit D (Q3AC80; by sequence model); nuoH, NADH-quinone oxidoreductase subunit H (Q3AC81; by sequence model); nuoI, NADH-quinone oxidoreductase subunit I (Q3AC82; by sequence model); nuoN, NADH-quinone oxidoreductase subunit N (Q3AC87; by sequence model)
- Caulobacter sp. (strain K31): nuoN, NADH-quinone oxidoreductase subunit N (B0SZ35; by sequence model); nuoD, NADH-quinone oxidoreductase subunit D (B0SZ49; by sequence model); nuoC, NADH-quinone oxidoreductase subunit C (B0SZ50; by sequence model); nuoB, NADH-quinone oxidoreductase subunit B (B0SZ51; by sequence model)
- Caulobacter vibrioides (strain ATCC 19089 / CIP 103742 / CB 15) (Caulobacter crescentus): nuoB, NADH-quinone oxidoreductase subunit B (Q9A6X1; by sequence model); nuoC, NADH-quinone oxidoreductase subunit C (Q9A6X2; by sequence model); nuoD, NADH-quinone oxidoreductase subunit D (Q9A6X4; by sequence model); nuoH, NADH-quinone oxidoreductase subunit H (Q9A6Y1; by sequence model); nuoI, NADH-quinone oxidoreductase subunit I (Q9A6Y4; by sequence model); nuoK, NADH-quinone oxidoreductase subunit K (Q9A6Y6; by sequence model)
- Caulobacter vibrioides (strain NA1000 / CB15N) (Caulobacter crescentus): nuoK, NADH-quinone oxidoreductase subunit K (B8GWU1; by sequence model); nuoB, NADH-quinone oxidoreductase subunit B (B8GWV5; by sequence model)
- Cereibacter sphaeroides (strain ATCC 17023 / DSM 158 / JCM 6121 / CCUG 31486 / LMG 2827 / NBRC 12203 / NCIMB 8253 / ATH 2.4.1.) (Rhodobacter sphaeroides): nuoI2, NADH-quinone oxidoreductase subunit I 2 (Q3J1Q2; by sequence model); nuoH2, NADH-quinone oxidoreductase subunit H 2 (Q3J1Q3; by sequence model); nuoC, NADH-quinone oxidoreductase subunit C/D (Q3J1Q7; by sequence model); nuoB2, NADH-quinone oxidoreductase subunit B 2 (Q3J1Q8; by sequence model); nuoK, NADH-quinone oxidoreductase subunit K (Q3J3E7; by sequence model); nuoI1, NADH-quinone oxidoreductase subunit I 1 (Q3J3F0; by sequence model); nuoH1, NADH-quinone oxidoreductase subunit H 1 (Q3J3F1; by sequence model); nuoD, NADH-quinone oxidoreductase subunit D (Q3J3F8; by sequence model); nuoC, NADH-quinone oxidoreductase subunit C (Q3J3F9; by sequence model); nuoB1, NADH-quinone oxidoreductase subunit B 1 (Q3J3G0; by sequence model)
- Cereibacter sphaeroides (strain ATCC 17025 / ATH 2.4.3) (Rhodobacter sphaeroides): nuoB1, NADH-quinone oxidoreductase subunit B 1 (A4WT69; by sequence model); nuoC, NADH-quinone oxidoreductase subunit C/D (A4WT70; by sequence model); nuoN, NADH-quinone oxidoreductase subunit N (A4WT80; by sequence model); nuoK, NADH-quinone oxidoreductase subunit K (A4WU21; by sequence model); nuoD, NADH-quinone oxidoreductase subunit D (A4WU31; by sequence model); nuoC, NADH-quinone oxidoreductase subunit C (A4WU32; by sequence model); nuoB2, NADH-quinone oxidoreductase subunit B 2 (A4WU33; by sequence model)
- Cereibacter sphaeroides (strain ATCC 17029 / ATH 2.4.9) (Rhodobacter sphaeroides): nuoB1, NADH-quinone oxidoreductase subunit B 1 (A3PIW9; by sequence model); nuoC, NADH-quinone oxidoreductase subunit C (A3PIX0; by sequence model); nuoD, NADH-quinone oxidoreductase subunit D (A3PIX1; by sequence model); nuoH1, NADH-quinone oxidoreductase subunit H 1 (A3PIX8; by sequence model); nuoI1, NADH-quinone oxidoreductase subunit I 1 (A3PIX9; by sequence model); nuoK, NADH-quinone oxidoreductase subunit K (A3PIY2; by sequence model); nuoB2, NADH-quinone oxidoreductase subunit B 2 (A3PKI1; by sequence model); nuoC, NADH-quinone oxidoreductase subunit C/D (A3PKI2; by sequence model); nuoH2, NADH-quinone oxidoreductase subunit H 2 (A3PKI6; by sequence model); nuoI2, NADH-quinone oxidoreductase subunit I 2 (A3PKI7; by sequence model)
- Cereibacter sphaeroides (strain KD131 / KCTC 12085) (Rhodobacter sphaeroides): nuoB2, NADH-quinone oxidoreductase subunit B 2 (B9KJI0; by sequence model); nuoC, NADH-quinone oxidoreductase subunit C/D (B9KJI1; by sequence model); nuoB1, NADH-quinone oxidoreductase subunit B 1 (B9KQW1; by sequence model); nuoC, NADH-quinone oxidoreductase subunit C (B9KQW2; by sequence model); nuoK, NADH-quinone oxidoreductase subunit K (B9KQX4; by sequence model)
- Chelativorans sp. (strain BNC1): nuoK, NADH-quinone oxidoreductase subunit K (Q11JJ6; by sequence model); nuoI, NADH-quinone oxidoreductase subunit I (Q11JJ8; by sequence model); nuoH, NADH-quinone oxidoreductase subunit H (Q11JJ9; by sequence model); nuoD, NADH-quinone oxidoreductase subunit D (Q11JK3; by sequence model); nuoC, NADH-quinone oxidoreductase subunit C (Q11JK4; by sequence model); nuoB, NADH-quinone oxidoreductase subunit B (Q11JK5; by sequence model)
- Chlorobaculum parvum (strain DSM 263 / NCIMB 8327) (Chlorobium vibrioforme subsp. thiosulfatophilum): nuoK, NADH-quinone oxidoreductase subunit K (B3QP51; by sequence model); nuoH, NADH-quinone oxidoreductase subunit H (B3QP54; by sequence model); nuoD, NADH-quinone oxidoreductase subunit D (B3QP55; by sequence model); nuoB, NADH-quinone oxidoreductase subunit B (B3QP57; by sequence model); nuoA, NADH-quinone oxidoreductase subunit A (B3QP58; by sequence model)
- Chlorobaculum tepidum (strain ATCC 49652 / DSM 12025 / NBRC 103806 / TLS) (Chlorobium tepidum): nuoK, NADH-quinone oxidoreductase subunit K (Q8KEB6; by sequence model); nuoH, NADH-quinone oxidoreductase subunit H (Q8KEB9; by sequence model); nuoD, NADH-quinone oxidoreductase subunit D (Q8KEC0; by sequence model); nuoB, NADH-quinone oxidoreductase subunit B (Q8KEC2; by sequence model); nuoA, NADH-quinone oxidoreductase subunit A (Q8KEC3; by sequence model)
- Chlorobium chlorochromatii (strain CaD3): nuoN, NADH-quinone oxidoreductase subunit N (Q3ASV8; by sequence model); nuoH, NADH-quinone oxidoreductase subunit H (Q3ASW4; by sequence model); nuoD, NADH-quinone oxidoreductase subunit D (Q3ASW5; by sequence model); nuoB, NADH-quinone oxidoreductase subunit B (Q3ASW7; by sequence model); nuoA, NADH-quinone oxidoreductase subunit A (Q3ASW8; by sequence model)
- Chlorobium limicola (strain DSM 245 / NBRC 103803 / 6330): nuoA, NADH-quinone oxidoreductase subunit A (B3EI93; by sequence model); nuoB, NADH-quinone oxidoreductase subunit B (B3EI94; by sequence model); nuoD, NADH-quinone oxidoreductase subunit D (B3EI96; by sequence model)
- Chlorobium luteolum (strain DSM 273 / BCRC 81028 / 2530) (Pelodictyon luteolum): nuoH, NADH-quinone oxidoreductase subunit H (Q3B4V9; by sequence model); nuoD, NADH-quinone oxidoreductase subunit D (Q3B4W0; by sequence model); nuoB, NADH-quinone oxidoreductase subunit B (Q3B4W2; by sequence model); nuoA, NADH-quinone oxidoreductase subunit A (Q3B4W3; by sequence model)
- Chlorobium phaeobacteroides (strain BS1): nuoD, NADH-quinone oxidoreductase subunit D (B3EK98; by sequence model); nuoB, NADH-quinone oxidoreductase subunit B (B3EKA0; by sequence model); nuoA, NADH-quinone oxidoreductase subunit A (B3EKA1; by sequence model)
- Chlorobium phaeobacteroides (strain DSM 266 / SMG 266 / 2430): nuoA, NADH-quinone oxidoreductase subunit A (A1BF32; by sequence model); nuoB, NADH-quinone oxidoreductase subunit B (A1BF33; by sequence model); nuoC, NADH-quinone oxidoreductase subunit C (A1BF34; by sequence model); nuoD, NADH-quinone oxidoreductase subunit D (A1BF35; by sequence model); nuoH, NADH-quinone oxidoreductase subunit H (A1BF36; by sequence model)
- Chlorobium phaeovibrioides (strain DSM 265 / 1930) (Prosthecochloris vibrioformis (strain DSM 265)): nuoD, NADH-quinone oxidoreductase subunit D (A4SF45; by sequence model); nuoB, NADH-quinone oxidoreductase subunit B (A4SF47; by sequence model); nuoA, NADH-quinone oxidoreductase subunit A (A4SF48; by sequence model)
- Chloroflexus aggregans (strain MD-66 / DSM 9485): nuoN, NADH-quinone oxidoreductase subunit N (B8G6L3; by sequence model); nuoK, NADH-quinone oxidoreductase subunit K (B8G6Z6; by sequence model); nuoB1, NADH-quinone oxidoreductase subunit B 1 (B8G705; by sequence model); nuoB2, NADH-quinone oxidoreductase subunit B 2 (B8GA16; by sequence model)
- Chloroflexus aurantiacus (strain ATCC 29364 / DSM 637 / Y-400-fl): nuoB2, NADH-quinone oxidoreductase subunit B 2 (B9LAU1; by sequence model); nuoK, NADH-quinone oxidoreductase subunit K (B9LAV0; by sequence model); nuoN, NADH-quinone oxidoreductase subunit N (B9LGS9; by sequence model); nuoB1, NADH-quinone oxidoreductase subunit B 1 (B9LGT9; by sequence model)
- Chloroflexus aurantiacus (strain ATCC 29366 / DSM 635 / J-10-fl): nuoD1, NADH-quinone oxidoreductase subunit D 1 (A9WED7; by sequence model); nuoB1, NADH-quinone oxidoreductase subunit B 1 (A9WED9; by sequence model); nuoA, NADH-quinone oxidoreductase subunit A (A9WEE0; by sequence model); nuoB2, NADH-quinone oxidoreductase subunit B 2 (A9WFB2; by sequence model); nuoD2, NADH-quinone oxidoreductase subunit D 2 (A9WFB4; by sequence model); nuoK, NADH-quinone oxidoreductase subunit K (A9WFC1; by sequence model)
- Chloroherpeton thalassium (strain ATCC 35110 / GB-78): nuoI, NADH-quinone oxidoreductase subunit I (B3QSE2; by sequence model); nuoD1, NADH-quinone oxidoreductase subunit D 1 (B3QUS0; by sequence model); nuoB1, NADH-quinone oxidoreductase subunit B 1 (B3QUS2; by sequence model); nuoA1, NADH-quinone oxidoreductase subunit A 1 (B3QUX5; by sequence model); nuoK, NADH-quinone oxidoreductase subunit K (B3QXL8; by sequence model); nuoN1, NADH-quinone oxidoreductase subunit N 1 (B3QXM3; by sequence model); nuoN2, NADH-quinone oxidoreductase subunit N 2 (B3QY38; by sequence model); nuoD2, NADH-quinone oxidoreductase subunit D 2 (B3QY45; by sequence model); nuoC, NADH-quinone oxidoreductase subunit C (B3QY46; by sequence model); nuoB2, NADH-quinone oxidoreductase subunit B 2 (B3QY47; by sequence model); nuoA2, NADH-quinone oxidoreductase subunit A 2 (B3QY48; by sequence model)
- Chromobacterium violaceum (strain ATCC 12472 / DSM 30191 / JCM 1249 / CCUG 213 / NBRC 12614 / NCIMB 9131 / NCTC 9757 / MK): nuoB2, NADH-quinone oxidoreductase subunit B 2 (Q7NUE5; by sequence model); nuoK, NADH-quinone oxidoreductase subunit K (Q7NZH1; by sequence model); nuoI, NADH-quinone oxidoreductase subunit I (Q7NZH3; by sequence model); nuoH, NADH-quinone oxidoreductase subunit H (Q7NZH4; by sequence model); nuoD, NADH-quinone oxidoreductase subunit D (Q7NZH8; by sequence model); nuoC, NADH-quinone oxidoreductase subunit C (Q7NZH9; by sequence model); nuoB1, NADH-quinone oxidoreductase subunit B 1 (Q7NZI0; by sequence model)
- Chromohalobacter israelensis (strain ATCC BAA-138 / DSM 3043 / CIP 106854 / NCIMB 13768 / 1H11) (Chromohalobacter salexigens): nuoA, NADH-quinone oxidoreductase subunit A (Q1QST2; by sequence model); nuoB, NADH-quinone oxidoreductase subunit B (Q1QST3; by sequence model); nuoC, NADH-quinone oxidoreductase subunit C/D (Q1QST4; by sequence model); nuoH, NADH-quinone oxidoreductase subunit H (Q1QST8; by sequence model); nuoI, NADH-quinone oxidoreductase subunit I (Q1QST9; by sequence model); nuoK, NADH-quinone oxidoreductase subunit K (Q1QSU1; by sequence model); nuoN, NADH-quinone oxidoreductase subunit N (Q1QSU4; by sequence model)
- Citrifermentans bemidjiense (strain ATCC BAA-1014 / DSM 16622 / JCM 12645 / Bem) (Geobacter bemidjiensis): nuoN, NADH-quinone oxidoreductase subunit N (B5E960; by sequence model); nuoK1, NADH-quinone oxidoreductase subunit K 1 (B5E964; by sequence model); nuoBCD, NADH-quinone oxidoreductase subunit B/C/D (B5E972); nuoA1, NADH-quinone oxidoreductase subunit A 1 (B5E973; by sequence model); nuoK2, NADH-quinone oxidoreductase subunit K 2 (B5EFF3; by sequence model); nuoD, NADH-quinone oxidoreductase subunit D (B5EFG0; by sequence model); nuoC, NADH-quinone oxidoreductase subunit C (B5EFG1; by sequence model); nuoB, NADH-quinone oxidoreductase subunit B (B5EFG2; by sequence model); nuoA2, NADH-quinone oxidoreductase subunit A 2 (B5EFG3; by sequence model)
- Citrobacter koseri (strain ATCC BAA-895 / CDC 4225-83 / SGSC4696): nuoA, NADH-quinone oxidoreductase subunit A (A8ADV1; by sequence model); nuoB, NADH-quinone oxidoreductase subunit B (A8ADV2; by sequence model); nuoC, NADH-quinone oxidoreductase subunit C/D (A8ADV3; by sequence model); nuoH, NADH-quinone oxidoreductase subunit H (A8ADV7; by sequence model); nuoK, NADH-quinone oxidoreductase subunit K (A8ADW0; by sequence model); nuoN, NADH-quinone oxidoreductase subunit N (A8ADW3; by sequence model)
- Clostridium beijerinckii (strain ATCC 51743 / NCIMB 8052) (Clostridium acetobutylicum): nuoN, NADH-quinone oxidoreductase subunit N (A6LXP5; by sequence model); nuoD, NADH-quinone oxidoreductase subunit D (A6LXQ2; by sequence model); nuoB, NADH-quinone oxidoreductase subunit B (A6LXQ4; by sequence model); nuoA, NADH-quinone oxidoreductase subunit A (A6LXQ5; by sequence model)
- Coxiella burnetii (strain CbuG_Q212) (Coxiella burnetii (strain Q212)): nuoB, NADH-quinone oxidoreductase subunit B (B6IZ46; by sequence model); nuoD, NADH-quinone oxidoreductase subunit D (B6IZ48; by sequence model); nuoH, NADH-quinone oxidoreductase subunit H (B6IZ52; by sequence model); nuoK, NADH-quinone oxidoreductase subunit K (B6IZ55; by sequence model)

These participants make up RHEA:57888: a quinone + NADH + 5 H(+)(in) = a quinol + NAD(+) + 4 H(+)(out)
General form of 1 reaction(s):
- a ubiquinone + NADH + 5 H(+)(in) = a ubiquinol + NAD(+) + 4 H(+)(out) (RHEA:29091) (part 2 of 7)
